COPB1: pathway-derived functional interactions
Reactome functional interaction network. Organism: Homo sapiens.

- COPB1 is functionally linked, without direction, to [same complex, shared input] ACTR10, ACTR1A, ANK1, ANK2, ANK3, ARF4, ARFGAP1, ARFGAP2, ARFGAP3, BET1, BET1L, BNIP1, CAPZA1, CAPZA2, CAPZA3, CAPZB, CD55, CD59, CENPE, COG1, COG2, COG3, COG4, COG5, COG6, COG7, COG8, DCTN1, DCTN2, DCTN3, DCTN4, DCTN5, DCTN6, DYNC1H1, DYNC1I1, DYNC1I2, DYNC1LI1, DYNC1LI2, DYNLL1, DYNLL2, FOLR1, GBF1, GOLGA2, GOLGB1, GORASP1, GOSR1, GOSR2, INS, KDELR1, KDELR2, KDELR3, KIF11, KIF15, KIF18A, KIF22, KIF23, KIF26A, KIF2A, KIF2B, KIF2C, KIF3A, KIF3B, KIF3C, KIF4A, KIF4B, KIF5A, KIFAP3, KLC1, KLC2, NBAS, RAB1B, RACGAP1, RINT1, SEC22B, SPTA1, SPTAN1, SPTB, SPTBN1, SPTBN2, SPTBN4, SPTBN5, STX18, STX5, SURF4, TMED10, TMED2, TMED3, TMED7, TMED9, TMEM115, USE1, USO1, YKT6, ZW10.
- COPB1 is functionally linked, without direction, to [same complex] ARCN1, COPA, COPB2, COPE, COPG1, COPG2, COPZ1, COPZ2.